One subsystem of Dias2019 - GSM model of S. pneumoniae R6 (BioModels BIOMD0000001090), a genome-scale metabolic model of Streptococcus pneumoniae R6: 4 reactions and 4 genes.

1. Acetyl-CoA+EnzymeN6-(dihydrolipoyl)lysine<=>CoA+[Dihydrolipoyllysine-residueacetyltransferase]S-acetyldihydrolipoyllysine, EC 2.3.1.12
   Enzyme N6-(dihydrolipoyl)lysine + Acetyl-CoA ⇌ CoA + [Dihydrolipoyllysine-residue acetyltransferase] S-acetyldihydrolipoyllysine  (cytoplasmic)
   Genes: acoC [spr1049]

2. EnzymeN6-(dihydrolipoyl)lysine+NAD+<=>EnzymeN6-(lipoyl)lysine+NADH+H+, EC 1.8.1.4
   Enzyme N6-(dihydrolipoyl)lysine + NAD+ ⇌ NADH + H+ + Enzyme N6-(lipoyl)lysine  (cytoplasmic)
   Genes: acoL [spr1048]

3. 2-(alpha-Hydroxyethyl)thiaminediphosphate+EnzymeN6-(lipoyl)lysine=>[Dihydrolipoyllysine-residueacetyltransferase]S-acetyldihydrolipoyllysine+Thiamindiphosphate, EC 1.2.4.1
   2-(alpha-Hydroxyethyl)thiamine diphosphate + Enzyme N6-(lipoyl)lysine → Thiamin diphosphate + [Dihydrolipoyllysine-residue acetyltransferase] S-acetyldihydrolipoyllysine  (cytoplasmic)

4. Pyruvate+Thiamindiphosphate=>2-(alpha-Hydroxyethyl)thiaminediphosphate+CO2, EC 1.2.4.1, 2.2.1.6, 4.1.1.1
   Thiamin diphosphate + Pyruvate → 2-(alpha-Hydroxyethyl)thiamine diphosphate + CO2  (cytoplasmic)
   Genes: ilvH [spr0402] or ilvB [spr0401]

Genes: ilvH, ilvB, acoC, acoL

Subsystem: Citrate cycle (TCA cycle)